Pathway figure: MCODE analysis of 241 NB form-specific DEGs
Paper: Radiologic phenotype-specific transcriptomic signatures in lung tissues from patients with Mycobacterium avium complex pulmonary disease. Ju Mi Lee, et al. Eur J Med Res. 2026;31(NA). PMC12908331, F6
Text mining of the figure suggests these Homo sapiens genes: GCNT3, MUC5B, MUC2, MUC13, MUC4, MUC16, CCL25, CXCR3, CXCR6, SAA1, SAA2, MUC5AC, CXCR5, SLAMF1, IRF4, B3GNT3, DEFB4B, TLR9, CD22, LTF, DEFB4A, S100A7, IFNG, S100A2, KRT17, COL17A1, BTLA, LAG3, TNFRSF17, CD3D, HLA-DQA2, KRT5, TP63, SERPINB13, S100A7A

Caption: MCODE analysis of 241 NB form-specific DEGs. a Module 1 (nodes = 8, edges = 28, score = 8), b Module 2 (nodes = 10, edges = 28, score = 6.222), c Module 3 (nodes = 15, edges = 38, score = 5.429), d Module 4 (nodes = 8, edges = 16, score = 4.571). Modules were identified using the same criteria as in Fig. 5. e KEGG pathways analysis of module genes were performed and a Venn diagram shows a common pathway term shared across the modules, with associated gene listed. MCODE, Module of molecular complex detection; PPI, protein–protein interaction; NB, nodular bronchiectatic; KEGG, Kyoto Encyclopedia of Genes and Genomes
